BioModels BIOMD0000000727: Li2009- Assymetric Caulobacter cell cycle

Organism: Caulobacter vibrioides
Publication: PMID 19680425, doi:10.1371/journal.pcbi.1000463
Annotated as: GO:0007049, GO:0051726

The asymmetric cell division cycle of Caulobacter crescentus is orchestrated by an elaborate gene-protein regulatory network, centered on three major control proteins, DnaA, GcrA and CtrA. The regulatory network is cast into a quantitative computational model to investigate in a systematic fashion how these three proteins control the relevant genetic, biochemical and physiological properties of proliferating bacteria. Different controls for both swarmer and stalked cell cycles are represented in the mathematical scheme. The model is validated against observed phenotypes of wild-type cells and relevant mutants, and it predicts the phenotypes of novel mutants and of known mutants under novel experimental conditions. Because the cell cycle control proteins of Caulobacter are conserved across many species of alpha-proteobacteria, the model we are proposing here may be applicable to other genera of importance to agriculture and medicine

Compartments: Caulobacter (size 1) 

Species
- DnaA: initial 0.78; UniProt P0CAU4 dnaA
- GcrA: initial 0.65; UniProt A0A0H3C9J4
- CtrA: initial 0.04; UniProt P0CAW8 ctrA
- CtrA_P: initial 0.08; UniProt P0CAW8 ctrA
- DivK: initial 0.66; UniProt Q45976
- DivK_P: initial 0.34; NCIT:C1897; UniProt Q45976
- I: initial 0.09
- CcrM: initial 0.15; UniProt P0CAW2 ccrMIM
- hcori: initial 1; NCIT:C44256
- hctrA: initial 0; NCIT:C44256
- hccrM: initial 0; NCIT:C44256
- hftsZ: initial 0; NCIT:C44256
- Ini: initial 0; GO:0006270
- DNA: initial 1.05; NCIT:C449
- Count: initial 2; NCIT:C13202
- PodJL: initial 0.2; UniProt Q9ZG88 podJ
- PerP: initial 0.55; UniProt A0A0H3C966
- DivJ: initial 1; UniProt A0A0H3C5M8
- CckA_P: initial 0.76; UniProt A0A0H3C8Q4
- CpdR: initial 0.66; UniProt Q9AA62
- RcdA: initial 0.74; UniProt Q9A3A9
- ParAADP: initial 1; UniProt P0CAV7 parA
- FtsZ: initial 0.53; UniProt A0A0V2FFH3
- Zring: initial 0.04; GO:0043226
- CckA_tot: initial 1.3; UniProt A0A0H3C8Q4
- CpdR_tot: initial 1; UniProt Q9AA62
- ParA_tot: initial 1; UniProt P0CAV7 parA
- Elong: initial 0.05; GO:0022616
- Z: initial 1
- FtsQ: initial 0.2; UniProt A0A0V2FFD6

Reactions
1. CtrA synthesis 1: (nothing) => CtrA
   modifiers: CtrA_P (lowers the rate), GcrA (raises the rate), hctrA (raises the rate)
   rate = Caulobacter * function_with_1k_1J_3M(ks_CtrA_P1, Ji_CtrA_CtrA_P, CtrA_P, GcrA, hctrA)
2. CtrA synthesis 2: (nothing) => CtrA
   modifiers: CtrA_P (raises the rate), hctrA (raises the rate)
   rate = Caulobacter * function_with_1k_1J_2M__2(ks_CtrA_P2, Ja_CtrA_CtrA_P, CtrA_P, hctrA)
3. CtrA decay: CtrA => (nothing)
   rate = Caulobacter * kd_CtrA1 * CtrA
4. CtrA degradation: CtrA => (nothing)
   modifiers: DivK_P (raises the rate), CpdR (raises the rate), RcdA (raises the rate), CtrA
   rate = Caulobacter * function_for_deg_of_CtrA_and_CtrA_P(kd_CtrA2, DivK_P, Jd_CtrA_DivK_P, CpdR, jd_CtrA_CpdR, RcdA, CtrA, jd_CtrA_RcdA)
5. CtrA dephosphorylation: CtrA_P => CtrA
   rate = Caulobacter * ktrans_CtrA_P * CtrA_P
6. CtrA phosphorylation: CtrA => CtrA_P
   modifiers: CtrA, CckA_P (raises the rate)
   rate = Caulobacter * function_1k_2M(ktrans_CtrA, CtrA, CckA_P)
7. CtrA_P degradation: CtrA_P => (nothing)
   modifiers: DivK_P (raises the rate), CpdR (raises the rate), RcdA (raises the rate), CtrA_P
   rate = Caulobacter * function_for_deg_of_CtrA_and_CtrA_P(kd_CtrA2, DivK_P, Jd_CtrA_DivK_P, CpdR, jd_CtrA_CpdR, RcdA, CtrA_P, jd_CtrA_RcdA)
8. CtrA_P decay: CtrA_P => (nothing)
   rate = Caulobacter * kd_CtrA1 * CtrA_P
9. DnaA synthesis: (nothing) => DnaA
   modifiers: GcrA (lowers the rate), hcori (lowers the rate)
   rate = Caulobacter * function_for_DnaA_1k_1J_2M(ks_DnaA1, JiDnaA_GcrA, GcrA, hcori)
10. DnaA synthesis 2: (nothing) => DnaA
   modifiers: CtrA_P (raises the rate), hcori (lowers the rate)
   rate = Caulobacter * function_for_DnaA_1k_1K_2M__2(ks_DnaA2, CtrA_P, Ja_Dna_CtrA_P, hcori)
11. DnaA decay: DnaA => (nothing)
   rate = Caulobacter * kd_DnaA * DnaA
12. GcrA synthesis: (nothing) => GcrA
   modifiers: CtrA_P (lowers the rate), DnaA (raises the rate)
   rate = Caulobacter * function_with_1k_1J_2M(ks_GcrA, Ji_GcrA_CtrA, CtrA_P, DnaA)
13. GcrA decay: GcrA => (nothing)
   rate = Caulobacter * kd_GcrA * GcrA
14. Initiation of replication: (nothing) => Ini
   modifiers: DnaA (raises the rate), GcrA (raises the rate), CtrA_P, hcori (lowers the rate), Count (raises the rate)
   rate = Caulobacter * function_for_Ini(ka_Ini, DnaA, thethaDnaA, GcrA, thethaGcrA, CtrA_P, thethaCtrA_P, hcori, thethaCori, Count)
15. Elongation: (nothing) => Elong
   modifiers: Elong, Count (raises the rate)
   rate = Caulobacter * function_for_1k_1J_2M__4(kelong, Elong, Pelong, Count)
16. DNA synthesis: (nothing) => DNA
   modifiers: Elong (raises the rate), Count (raises the rate)
   rate = Caulobacter * function_for_1k_1J_2M__4(kelong, Elong, Pelong, Count)
17. Inermediate synthesis: (nothing) => I
   modifiers: CtrA_P (raises the rate), hccrM (raises the rate)
   rate = Caulobacter * function_with_1k_1J_2M__2(ks_I, Ja_i_CtrA_P, CtrA_P, hccrM)
18. intermediate decay: I => (nothing)
   rate = Caulobacter * kd_I * I
19. CcrM synthesis: (nothing) => CcrM
   modifier: I (raises the rate)
   rate = Caulobacter * function_for_1k_1m(ks_CcrM, I)
20. CcrM decay: CcrM => (nothing)
   rate = Caulobacter * kd_CcrM * CcrM
21. methylation cori: hcori => (nothing)
   modifier: CcrM (raises the rate)
   rate = Caulobacter * function_for_h___(km_Cori, CcrM, Jm_Cori, hcori)
22. methylation ctrA: hctrA => (nothing)
   modifier: CcrM (raises the rate)
   rate = Caulobacter * function_for_h___(km_ctrA, CcrM, Jm_ctrA, hctrA)
23. methylation ccrM: hccrM => (nothing)
   modifier: CcrM (raises the rate)
   rate = Caulobacter * function_for_h___(km_ccrM, CcrM, jm_ccrM, hccrM)
24. methylation ftsZ: hftsZ => (nothing)
   modifier: CcrM (raises the rate)
   rate = Caulobacter * function_for_h___(km_ftsz, CcrM, Jm_ftsZ, hftsZ)
25. PodJL synthesis: (nothing) => PodJL
   modifiers: CtrA_P (lowers the rate), GcrA (raises the rate), DnaA (raises the rate)
   rate = Caulobacter * function_with_1k_1J_3M(ks_PodJL, Ji_PodJL_CtrA_P, CtrA_P, GcrA, DnaA)
26. Podjl decay: PodJL => (nothing)
   rate = Caulobacter * kd_PodJL1 * PodJL
27. PodJL degradation: PodJL => (nothing)
   modifiers: PerP (raises the rate), PodJL
   rate = Caulobacter * function_with_1k_1J_2M__2(kd_PodJL2, Jd_PodJL_PerP, PerP, PodJL)
28. PodJL degradation 2: PodJL => (nothing)
   modifier: Z
   rate = Caulobacter * function_for_H__PodJL_and_PerP(ksep_PodJL, PodJL, H, Z, jsep_PodJL)
29. PerP synthesis: (nothing) => PerP
   modifiers: CtrA_P (raises the rate), PodJL (raises the rate)
   rate = Caulobacter * function_1k_2M(ks_PerP, CtrA_P, PodJL)
30. PerP decay: PerP => (nothing)
   rate = Caulobacter * kd_PerP * PerP
31. PerP degradation: PerP => (nothing)
   modifier: Z
   rate = Caulobacter * function_for_H__PodJL_and_PerP(ksep_PerP, PerP, H, Z, Jsep_PerP)
32. DivJ synthesis: (nothing) => DivJ
   rate = Caulobacter * Constant_flux__irreversible(ks_DivJ1)
33. DivJ synthesis2: (nothing) => DivJ
   modifier: PodJL (lowers the rate)
   rate = Caulobacter * function_for_DivJ1(H, ks_DivJ2, Ji_DivJ_PodJL, PodJL)
34. DivJ decay: DivJ => (nothing)
   rate = Caulobacter * kd_DivJ * DivJ
35. DivJ degradation: DivJ => (nothing)
   modifiers: DivJ, Z
   rate = Caulobacter * function_dor_DivJ_2(ksep_divJ, DivJ, H, Z, Jsep_DivJ)
36. DivK synthesis: (nothing) => DivK
   modifier: CtrA_P (raises the rate)
   rate = Caulobacter * function_for_1J_1k_1m(ks_DivK, CtrA_P, Ja_DivK)
37. DivK decay: DivK => (nothing)
   rate = Caulobacter * kd_DivK * DivK
38. DivK dephosphorylation: DivK_P => DivK
   modifiers: DivK_P, PodJL (raises the rate), Z
   rate = Caulobacter * function_for_Divk_1(ktrans_DivK_P, DivK_P, PodJL, JDivk_P_PodJL, H, Z)
39. DivK phosphorylation: DivK => DivK_P
   modifiers: DivK, DivJ (raises the rate), Z (raises the rate)
   rate = Caulobacter * function_for_DivK2(ktrans_DivK, DivK, DivJ, JDivk_DivJ, Z, H)
40. CckA_P decay: CckA_P => (nothing)
   rate = Caulobacter * ktrans_CckA_P * CckA_P
41. CckA_P synthesis: (nothing) => CckA_P
   modifiers: CckA_tot, CckA_P, DivK_P
   rate = Caulobacter * function_for_CckA(ktrans_CckA, CckA_tot, CckA_P, Ji_Ccka_DivK_P, DivK_P)
42. CpdR synthesis: (nothing) => CpdR
   modifiers: CpdR_tot (raises the rate), CpdR
   rate = Caulobacter * function_for_CpdR_1(ktrans_CpdR_P, CpdR_tot, CpdR)
43. CpdR degradation: CpdR => (nothing)
   modifiers: CpdR, CckA_P (raises the rate)
   rate = Caulobacter * function_for_CpdR_2(ktrans_CpdR, CpdR, CckA_P, Ja_CpdR_CckA_P)
44. ParAADP synthesis: (nothing) => ParAADP
   modifiers: ParA_tot, ParAADP
   rate = Caulobacter * function_for_CpdR_1(ktrans_ParAATP, ParA_tot, ParAADP)
45. parAADP degradation: ParAADP => (nothing)
   modifiers: Count (raises the rate), ParAADP
   rate = Caulobacter * function_for_ParAADP_2(ktrans_ParAADP, Count, ParAADP)
46. RcdA synthesis: (nothing) => RcdA
   modifier: CtrA_P (raises the rate)
   rate = Caulobacter * function_for_1J_1k_1m(ks_RcdA, CtrA_P, Ja_RcdA_CtrA_P)
47. RcdA decay: RcdA => (nothing)
   rate = Caulobacter * kd_RcdA * RcdA
48. FtsQ synthesis: (nothing) => FtsQ
   modifiers: CtrA_P (raises the rate), hcori (raises the rate)
   rate = Caulobacter * function_for_FtsQ(ks_FtsQ, CtrA_P, Ja_FtsQ_CtrA_P, hcori, Ja_FtsQ_DNA)
49. FtsQ decay: FtsQ => (nothing)
   rate = Caulobacter * kd_FtsQ * FtsQ
50. FtsZ synthesis: (nothing) => FtsZ
   modifiers: CtrA_P, DnaA, hftsZ
   rate = Caulobacter * function_for_FtsZ_synthesis(ks_FtsZ, JiFtsZ_CtrA_P, CtrA_P, DnaA, hftsZ)
51. FtsZ decay: FtsZ => (nothing)
   rate = Caulobacter * kd_FtsZ1 * FtsZ
52. FtsZ degradation 1: FtsZ => (nothing)
   modifiers: Zring (lowers the rate), FtsZ
   rate = Caulobacter * function_for_1k_1_M1_M2(kd_FtsZ2, Zring, FtsZ)
53. FtsZ degradation 2: FtsZ => (nothing)
   modifiers: Z, FtsZ
   rate = Caulobacter * function_for_1k_1_M1_M2(kd_FtsZ3, Z, FtsZ)
54. Zring closing: (nothing) => Zring
   modifiers: Zring, FtsZ (raises the rate)
   rate = Caulobacter * function_for_1k_1_M1_M2(ks_Zring, Zring, FtsZ)
55. Z synthesis: (nothing) => Z
   modifier: Z
   rate = Caulobacter * function_for_Z_synthesis(kZ_open, Z, Ja_open)
56. Z degrdataion: Z => (nothing)
   modifiers: FtsQ (raises the rate), Zring (raises the rate), ParAADP (lowers the rate)
   rate = Caulobacter * function_for_Z_deg(kZ_closed1, kZ_closed2, FtsQ, JZ_FtsQ, Zring, thethaZring, ParAADP, thethaParAADP, Z, Ja_closed)
57. DivK_P decay: DivK_P => (nothing)
   rate = Caulobacter * kd_DivK * DivK_P

Functions
- Constant_flux__irreversible(v) = v
- function_with_1k_1J_3M(k, J, M1, M2, M3) = k * J^2 / (J^2 + M1^2) * M2 * M3
- function_with_1k_1J_2M__2(k, J, M1, M2) = k * M1^2 / (J^2 + M1^2) * M2
- function_for_deg_of_CtrA_and_CtrA_P(k1, M1, J1, M2, J2, M3, M4, J3) = k1 * M1^2 / (J1^2 + M1^2) * M2^4 / (J2^4 + M2^4) * M3^4 / (J3^4 + M3^4) * M4
- function_1k_2M(k, M1, M2) = k * M1 * M2
- function_for_DnaA_1k_1J_2M(k, J, M1, M2) = k * J^2 / (J^2 + M1^2) * (2 - M2)
- function_for_DnaA_1k_1K_2M__2(k, M1, J, M2) = k * M1^2 / (J^2 + M1^2) * (2 - M2)
- function_with_1k_1J_2M(k, J, M1, M2) = k * J^2 / (J^2 + M1^2) * M2
- function_for_Ini(k, M1, theta1, M2, theta2, M3, theta3, M4, theta4, M5) = k * (M1 / theta1)^4 * (M2 / theta2)^4 / (1 + (M1 / theta1)^4 + (M2 / theta2)^4 + (M3 / theta3)^4 + (M2 / theta2)^4 * (M3 / theta3)^4 + (M4 / theta4)^4) * M5
- function_for_1k_1J_2M__4(k, M1, J, M2) = k * M1^4 / (J^4 + M1^4) * M2
- function_for_1k_1m(k, M) = k * M
- function_for_h___(k, M1, J, S) = k * M1^4 / (J^4 + M1^4) * S
- function_for_H__PodJL_and_PerP(k, S, H, M, J) = k * S * H * (1 - M) / (J + 1 - M)
- function_for_DivJ1(H, k, J, M) = (1 - H) * k * J^2 / (J^2 + M^2)
- function_dor_DivJ_2(k, M1, H, M2, J) = k * M1 * (1 - H) * (1 - M2) / (J + 1 - M2)
- function_for_1J_1k_1m(k, M1, J) = k * M1^2 / (J^2 + M1^2)
- function_for_Divk_1(k, M1, M2, J, H, M4) = k * M1 * M2^2 / (J^2 + M2^2) * (1 + H * (M4 - 1))
- function_for_DivK2(k, M1, M2, J, M4, H) = k * M1 * M2^2 / (J^2 + M2^2) * (M4 + H * (1 - M4))
- function_for_CckA(k, M1, M2, J, M3) = k * (M1 - M2) * J^2 / (J^2 + M3^2)
- function_for_CpdR_1(k, M1, M2) = k * (M1 - M2)
- function_for_CpdR_2(k, M1, M2, J) = k * M1 * M2^2 / (J^2 + M2^2)
- function_for_ParAADP_2(k, M1, M2) = k * (M1 - 1) * M2
- function_for_FtsQ(k, M1, J1, M2, J2) = k * M1^2 / (J1^2 + M1^2) * M2^4 / (J2^4 + M2^4)
- function_for_FtsZ_synthesis(k, J, M1, M2, M3) = k * J^2 / (J^2 + M1^2) * M2 * (1 - M3)
- function_for_1k_1_M1_M2(k, M1, M2) = k * (1 - M1) * M2
- function_for_Z_synthesis(k, M, J) = k * (1 - M) / (J + 1 - M)
- function_for_Z_deg(k1, k2, M1, J1, M2, theta1, M3, theta2, S, J2) = (k1 + k2 * M1^4 / (J1^4 + M1^4) * (M2 / theta1)^4 / (1 + (M2 / theta1)^4 + (M3 / theta2)^4)) * S / (J2 + S)

Parameters
H = 0; ks_CtrA_P1 (ks,CtrA-P1) = 0.0159; ks_CtrA_P2 (ks,CtrA-P2) = 0.14; kd_CtrA1 (kd,CtrA1) = 0.002; kd_CtrA2 (kd,CtrA2) = 0.25; ktrans_CtrA_P (ktrans,CtrA_P) = 0.025; ktrans_CtrA (ktrans.CtrA) = 0.095; ks_GcrA (ks,GcrA) = 0.055; kd_GcrA (kd,GcrA) = 0.022; ks_DnaA1 (ks,DnaA1) = 0.0031; ks_DnaA2 (ks,DnaA2) = 0.0022; kd_DnaA (kd,DnaA) = 0.007
ka_Ini (ka,Ini) = 0.01; kelong = 0.0065; ks_I (ks,I) = 0.09; kd_I (kd,I) = 0.04; ks_CcrM (ks,CcrM) = 0.072; kd_CcrM (kd,CcrM) = 0.07; km_Cori (km,Cori) = 0.4; km_ctrA (km,ctrA) = 0.4; km_ccrM (km,ccrM) = 0.4; km_ftsz (km,ftsz) = 0.4; ks_PodJL (ks,PodJL) = 0.043; kd_PodJL1 (kd,PodJL1) = 0.05
kd_PodJL2 (kd,PodJL2) = 0.002; ksep_PodJL (ksep,PodJL) = 0.3; ks_PerP (ks,PerP) = 0.04; kd_PerP (kd,PerP) = 0.02; ksep_PerP (ksep,PerP) = 0.011; ks_DivJ1 (ks,DivJ1) = 0.002; ks_DivJ2 (ks,DivJ2) = 0.025; kd_DivJ (kd,DivJ) = 0.002; ksep_divJ (ksep,divJ) = 0.3; ks_DivK (ks,DivK) = 0.0024; kd_DivK (kd,DivK) = 0.002; ktrans_DivK (ktrans,DivK) = 0.15
ktrans_DivK_P (ktrans,DivK_P) = 0.6; ktrans_CckA_P (ktrans,CckA_P) = 0.05; ktrans_CckA (ktrans,CckA) = 0.2; ktrans_CpdR (ktrans,CpdR) = 0.6; ktrans_CpdR_P (ktrans,CpdR_P) = 0.5; ktrans_ParAATP (ktrans,ParAATP) = 0.5; ktrans_ParAADP (ktrans,ParAADP) = 0.8; ks_RcdA (ks,RcdA) = 0.023; kd_RcdA (kd,RcdA) = 0.017; ks_FtsQ (ks,FtsQ) = 0.06; kd_FtsQ (kd,FtsQ) = 0.035; ks_FtsZ (ks,FtsZ) = 0.036
kd_FtsZ1 (kd,FtsZ1) = 0.009; kd_FtsZ2 (kd,FtsZ2) = 0.02; kd_FtsZ3 (kd,FtsZ3) = 0.3; ks_Zring (ks,Zring) = 0.035; kZ_open (kZ,open) = 0.8; kZ_closed1 (kZ,closed1) = 0.0001; kZ_closed2 (kZ,closed2) = 1.6; Ji_CtrA_CtrA_P (Ji,CtrA-CtrA_P) = 0.4; Ja_CtrA_CtrA_P (Ja,CtrA-CtrA_P) = 0.45; Jd_CtrA_DivK_P (Jd,CtrA-DivK_P) = 0.55; jd_CtrA_CpdR (jd,CtrA-CpdR) = 0.6; jd_CtrA_RcdA (jd,CtrA-RcdA) = 0.5
Ji_GcrA_CtrA (Ji,GcrA-CtrA) = 0.4; JiDnaA_GcrA (JiDnaA-GcrA) = 0.6; Ja_Dna_CtrA_P (Ja,Dna-CtrA_P) = 0.3; Ja_i_CtrA_P (Ja,i-CtrA_P) = 0.5; Jm_Cori (Jm,Cori) = 0.95; Jm_ctrA (Jm,ctrA) = 0.95; jm_ccrM (jm,ccrM) = 0.95; Jm_ftsZ (Jm,ftsZ) = 0.95; Ji_PodJL_CtrA_P (Ji,PodJL-CtrA_P) = 0.6; Jd_PodJL_PerP (Jd,PodJL-PerP) = 0.45; jsep_PodJL (jsep,PodJL) = 0.3; Jsep_PerP (Jsep,PerP) = 0.3
Ji_DivJ_PodJL (Ji,DivJ-PodJL) = 0.13; Jsep_DivJ (Jsep,DivJ) = 0.3; Ja_DivK (Ja,DivK) = 0.06; JDivk_P_PodJL (JDivk_P-PodJL) = 0.3; JDivk_DivJ (JDivk-DivJ) = 0.3; Ji_Ccka_DivK_P (Ji,Ccka-DivK_P) = 0.3; Ja_CpdR_CckA_P (Ja,CpdR-CckA_P) = 0.8; Ja_RcdA_CtrA_P (Ja,RcdA-CtrA_P) = 0.4; Ja_FtsQ_CtrA_P (Ja,FtsQ-CtrA_P) = 0.5; Ja_FtsQ_DNA (Ja,FtsQ,DNA) = 0.05; JiFtsZ_CtrA_P (JiFtsZ-CtrA_P) = 0.7; Ja_open (Ja,open) = 0.01
JZ_FtsQ (JZ-FtsQ) = 0.8; Ja_closed (Ja,closed) = 0.05; thethaCtrA_P = 0.5; thethaGcrA = 0.65; thethaDnaA = 0.65; thethaCori = 0.05; thethaZring = 0.3; thethaParAADP = 0.3; Pelong = 0.05; PccrM = 0.2; PctrA = 0.375; PftsZ = 0.625

Events
- Ini equal 0.05Count: when Ini >= 0.05 * Count, set Count = Count * 2, Elong = Elong + Ini, DNA = DNA + Ini, Ini = 0, hcori = 1
- Z equals 0: when Z <= 0.1, set Count = Count / 2, Zring = 0, Elong = Elong / 2, DNA = DNA / 2
- Elong reset by count: when Elong >= Count / 2, set Elong = 0
- hcori reset by Elong: when Elong * 2 >= Pelong * Count, set hcori = 1
- hctrA reset by Elong: when Elong * 2 >= PctrA * Count, set hctrA = 1
- hccrM reset by Elong: when Elong * 2 >= PccrM * Count, set hccrM = 1
- hftsZ reset by Elong: when Elong * 2 >= PftsZ * Count, set hftsZ = 1